Curated chemical-gene interactions, Comparative Toxicogenomics Database
Organism: Drosophila melanogaster

The compound results in increased expression of mRNA:
- GstD1, GstD2 (PMID 12118001)
- Cyp6a2 (PMID 20582327)

The compound results in increased expression of protein:
- GstD1 (PMID 7775439)

The compound affects the metabolism of mRNA:
- GstD2 (PMID 14612442)

The compound results in decreased degradation of mRNA:
- GstD2 (PMID 7775439)

The compound results in decreased stability of mRNA:
- GstD2 (PMID 19111182)

The compound results in increased stability of mRNA:
- GstD2 (PMID 14612442)

Compound: Pentobarbital (MeSH D010424)
